ARIH2 (ariadne homolog 2 (Drosophila))
Signalling relations curated in SPIKE. Organism: Homo sapiens.

- Upstream: MYC activates (+) ARIH2 by transcription regulation. MYC putative target genes [Zeller 2006, PMID 17093053]
- Upstream: ATM regulates (effect not stated) ARIH2 by phosphorylation [Matsuoka 2007, PMID 17525332]
- Interacts with: CBR3 (IP) [PMID 16169070]; DISC1 (Y2H) [PMID 17043677, 17145710]; EML4 (IP) [PMID 16169070]; TP53 (IP) [PMID 16169070, 16713569]; SCAMP2 (IP) [PMID 16169070]; BUB1 (IP) [PMID 16189514]; SLC1A6 (IP) [PMID 16169070]; UTP14A (IP) [PMID 16169070]; UGP2 (IP) [PMID 16189514, 16713569]; UBE2V1 (Y2H) [PMID 19549727]; UBE2L3 (IP) [PMID 16169070]; UBE2D1 (Y2H) [PMID 19549727]; UBE2D2 (Y2H) [PMID 19549727]; UBE2D3 (Y2H) [PMID 19549727]; UBE2E1 (Y2H) [PMID 19549727]; KAT5 (IP) [PMID 16169070]; CEP126 (Y2H) [PMID 16169070, 17145710]; ARAP1 (IP) [PMID 16169070]; UBE2E3 (Y2H) [PMID 19549727]; UBE2R2 (Y2H) [PMID 19549727]; PPP2R1A (IP) [PMID 16169070]; UBE2T (Y2H) [PMID 19549727]; PTN (IP) [PMID 16169070, 16713569]; KCNQ2 (IP) [PMID 16169070]; KPNA3 (IP) [PMID 16713569]
- Interacts with: RPL8 (IP) [PMID 16169070]; ENSA (IP) [PMID 16169070]; EEF1A1 (IP) [PMID 16169070]; EEF1G (IP) [PMID 16169070]; IL4R (IP) [PMID 16169070]; DLST (IP) [PMID 16169070]; UBE2L6 (Y2H) [PMID 19549727]; WDR91 (Y2H) [PMID 16169070]; UBE2D4 (Y2H) [PMID 19549727]; CCR5 (Y2H) [PMID 17145710]; SGCE (IP) [PMID 16169070]